A KEGG ortholog group

Reactions catalysed:
- ATP + D-glycero-beta-D-manno-Heptose 1-phosphate <=> Diphosphate + ADP-D-glycero-beta-D-manno-heptose (R05644)
- ATP + D-glycero-beta-D-manno-Heptose 7-phosphate <=> ADP + D-glycero-beta-D-manno-Heptose 1,7-bisphosphate (R05646)

Pathways:
- O-Antigen nucleotide sugar biosynthesis (map00541)
- Metabolic pathways (map01100)
- Biosynthesis of nucleotide sugars (map01250)

Modules:
- ADP-LDmanHep biosynthesis, sedoheptulose-7P => ADP-LDmanHep (M00064)

Functional classification:
- KEGG Orthology (KO) > Brite Hierarchies > Protein families: metabolism > Lipopolysaccharide biosynthesis proteins
- Enzymes > 2. Transferases > 2.7  Transferring phosphorus-containing groups > 2.7.1  Phosphotransferases with an alcohol group as acceptor > 2.7.1.167  D-glycero-beta-D-manno-heptose-7-phosphate kinase
- Enzymes > 2. Transferases > 2.7  Transferring phosphorus-containing groups > 2.7.7  Nucleotidyltransferases > 2.7.7.70  D-glycero-beta-D-manno-heptose 1-phosphate adenylyltransferase
- Lipopolysaccharide biosynthesis proteins > Core region

Name of this ortholog: D-beta-D-heptose 7-phosphate kinase / D-beta-D-heptose 1-phosphate adenosyltransferase
KEGG ortholog K03272
Symbol: gmhC, hldE, waaE, rfaE
EC: 2.7.1.167, 2.7.7.70

Genes in model organisms:
- Escherichia coli K-12 MG1655: hldE
- Pseudomonas aeruginosa PAO1: rfaE

Cross-references:
- COG: COG2870

References:
- Kneidinger B et al. Biosynthesis pathway of ADP-L-glycero-beta-D-manno-heptose in Escherichia coli. J Bacteriol 184:363-9 (2002) doi:10.1128/JB.184.2.363-369.2002
